Pathway: GMP biosynthesis via salvage pathway
Organism: Rhizobium etli (strain ATCC 51251 / DSM 11541 / JCM 21823 / NBRC 15573 / CFN 42)

Class: Purine metabolism

Sub-pathway: GMP from guanine
Step 1 of 1: Xanthine-guanine phosphoribosyltransferase, gene gpt (RHE_CH01754), UniProt Q2K9D7, EC 2.4.2.-, 2.4.2.22
  guanine + 5-phospho-alpha-D-ribose 1-diphosphate => GMP + diphosphate [RHEA:25424]
  xanthine + 5-phospho-alpha-D-ribose 1-diphosphate => XMP + diphosphate [RHEA:10800]
  hypoxanthine + 5-phospho-alpha-D-ribose 1-diphosphate => IMP + diphosphate [RHEA:17973]
  Cofactors: Mg(2+)
  Location: Cell inner membrane; Peripheral membrane protein
  Function: Purine salvage pathway enzyme that catalyzes the transfer of the ribosyl-5-phosphate group from 5-phospho-alpha-D-ribose 1-diphosphate (PRPP) to the N9 position of the 6-oxopurines guanine and xanthine to form the corresponding ribonucleotides GMP (guanosine 5'-monophosphate) and XMP (xanthosine 5'-monophosphate), with the release of PPi. To a lesser extent, also acts on hypoxanthine.
  Evidence for the pathway: by sequence model
